# N-acetyl-beta-D-galactosaminyl-(1->4)-[alpha-N-glycoloylneuraminosyl-(2->3)]-beta-D-galactosyl-(1->3)-N-acetyl-beta-D-galactosaminyl-(1->4)-[N-acetyl-alpha-neuraminosyl-(2->3)]-beta-D-galactosyl-(1->4)-beta-D-glucosyl-(11')-ceramide(2-)

SwissLipids class SLM:000782020.
Parent class: Ganglioside
Formula: C60H95N5O45R2
SMILES: [C@@]1(O[C@H]2[C@H]([C@H](O[C@H]([C@@H]2O)O[C@@H]3[C@H](O[C@@H](OC[C@@H]([C@@H](*)O)NC(=O)*)[C@@H]([C@H]3O)O)CO)CO)O[C@H]4[C@@H]([C@H]([C@@H](O)[C@H](O4)CO)O[C@@H]5O[C@@H]([C@@H]([C@@H]([C@H]5O)O[C@]6(O[C@]([C@@H]([C@H](C6)O)NC(CO)=O)([C@@H]([C@@H](CO)O)O)[H])C([O-])=O)O[C@H]7[C@@H]([C@H]([C@@H](O)[C@H](O7)CO)O)NC(C)=O)CO)NC(C)=O)(O[C@]([C@H](NC(=O)C)[C@H](C1)O)([C@@H]([C@H](O)CO)O)[H])C([O-])=O
ChEBI: CHEBI:142007
Subclasses: Ganglioside GalNAc-GD1a(NeuGc/NeuAc)(d18:1(4E)); Ganglioside GalNAc-GD1a(NeuGc/NeuAc)(d18:0); Ganglioside GalNAc-GD1a(NeuGc/NeuAc)(t18:0); Ganglioside GalNAc-GD1a(NeuGc/NeuAc)(d20:0); Ganglioside GalNAc-GD1a(NeuGc/NeuAc)(d20:1(4E))